Putative sialic acid transporter (nanT, BWG_2925, UniProt C4ZSW2); also called Sialic acid permease

Organism: Escherichia coli K-12 MG1655
Location: Cell inner membrane; Multi-pass membrane protein
General function: Involved in transmembrane transport
Specific function: May be a sugar-cation symporter involved in sialic acid uptake

Pathways
N-acetylneuraminate and N-acetylmannosamine and N-acetylglucosamine degradation (PW002030)

Metabolites
N-Acetylneuraminic acid

Gene Ontology
Component: cell part; integral to membrane; intrinsic to membrane; membrane part
Function: carbohydrate transmembrane transporter activity; substrate-specific transmembrane transporter activity; transmembrane transporter activity; transporter activity
Process: establishment of localization; transmembrane transport; transport

References
PMID 19376874